# PES1 (pescadillo ribosomal biogenesis factor 1)

Organism: Homo sapiens
Source: PhosphoSitePlus regulatory sites

Modified sites with a known effect (1):
- K517 sumoylation: RVMAGTLkLEDKQRL | function: protein stabilization; molecular association, regulation; ubiquitination | process: cell cycle regulation; carcinogenesis, induced; cell growth, induced; transcription, induced; signaling pathway regulation | protein binding: TRIM23 (disrupted) | note: inhibits ubiquitination, induces estrogen signaling pathway | PMID 27409667

Protein type: Nucleolus; RNA-binding; Translation
UniProt: O00541
